UBQLN1 (ubiquilin 1)
Signalling relations curated in SPIKE. Organism: Homo sapiens.

Upstream: MYC activates (+) UBQLN1 by transcription regulation. MYC putative target genes [Zeller 2006, PMID 17093053]
Interacts with: HSPA13 (IP) [PMID 16189514, 16713569]; UBC [PMID 20059542]; TECR (IP) [PMID 16713569]; RIC8A (Y2H) [PMID 16189514, 17145710]; FZD7 (IP) [PMID 16189514, 16713569]; GABRD (IP) [PMID 16189514, 16713569]; ATXN3 [PMID 17082820]; RTL8C (IP) [PMID 16713569]; NBL1 (IP) [PMID 16713569]; PSEN1 (IP) [PMID 11076969, 16713569]; CSTF2T (IP) [PMID 16189514, 16713569]; EFEMP2 (IP) [PMID 16189514, 16713569]; UBA52 (IP) [PMID 16713569]; TPI1 (IP) [PMID 16713569]; SMAD9 (IP) [PMID 15231748, 16713569]; MTOR (IP) [PMID 16713569]; TMCO6 (Y2H) [PMID 16189514]; COLGALT2 (IP) [PMID 16713569]; PSMD4 [PMID 17082820]; EPS15 [PMID 17082820]; PSMD1 (IP) [PMID 16713569]; SERPINI2 (IP) [PMID 16189514, 16713569]; CCNE1 (IP) [PMID 16713569]; TAF9B (IP) [PMID 16713569]; DNAJB2 [PMID 17082820]
Interacts with: RTL8A (Y2H) [PMID 16189514]; TFF1 (IP) [PMID 16189514, 16713569]; UBQLN4 (IP) [PMID 16713569]; PRPF40A (IP) [PMID 15231748, 16713569]; UBQLN1 (Y2H) [PMID 16189514]; UBQLN1 (Y2H) [PMID 16189514]; MIEF2 (IP) [PMID 16713569]; CUL1 (IP) [PMID 16713569]; PSEN2 (IP) [PMID 11076969, 16713569]; IGLC1 (IP) [PMID 16713569]; UBE2D2 (IP) [PMID 16713569]; PLAAT3 (IP) [PMID 16189514, 16713569]; TRIM32 (IP) [PMID 16189514, 16713569]; HGS (IP) [PMID 16189514, 16713569]; ADRM1 (IP) [PMID 16713569, 20059542]; IGL (Y2H) [PMID 17145710]; MELTF (IP) [PMID 16713569]; CD99 (IP) [PMID 16189514, 16713569]; CSTF2 (IP) [PMID 16189514, 16713569]; RASSF5 (IP) [PMID 16713569]; P4HB (IP) [PMID 16713569]; HK2 (IP) [PMID 16189514, 16713569]; GKAP1 (IP) [PMID 16713569]; KLHL42 (IP) [PMID 16189514, 16713569]; RAD23B (IP) [PMID 16713569]
Interacts with: PSMD2 (IP) [PMID 16713569]